Organism: Aliivibrio fischeri (strain ATCC 700601 / ES114) (Vibrio fischeri)

Member: Transketolase 1, gene tkt1 (VF_0440), UniProt Q5E7R1, EC 2.2.1.1
  D-sedoheptulose 7-phosphate + D-glyceraldehyde 3-phosphate = aldehydo-D-ribose 5-phosphate + D-xylulose 5-phosphate [RHEA:10508]
  Cofactors: Mg(2+), Ca(2+), Mn(2+), Co(2+), thiamine diphosphate
  Function: Catalyzes the transfer of a two-carbon ketol group from a ketose donor to an aldose acceptor, via a covalent intermediate with the cofactor thiamine pyrophosphate (By similarity). Thus, catalyzes the reversible transfer of a two-carbon ketol group from sedoheptulose-7-phosphate to glyceraldehyde-3-phosphate, producing xylulose-5-phosphate and ribose-5-phosphate (By similarity).
  Evidence for the pathway: curator inference
Member: Transketolase 2, gene tkt2 (VF_A0686), UniProt Q5DZP0, EC 2.2.1.1
  D-sedoheptulose 7-phosphate + D-glyceraldehyde 3-phosphate = aldehydo-D-ribose 5-phosphate + D-xylulose 5-phosphate [RHEA:10508]
  Cofactors: Mg(2+), Ca(2+), Mn(2+), Co(2+), thiamine diphosphate
  Evidence for the pathway: curator inference

Sub-pathway: D-ribose 5-phosphate from D-ribulose 5-phosphate (non-oxidative stage)
Step 1 of 1: Ribose-5-phosphate isomerase A, gene rpiA (VF_2105), UniProt Q5E2Z6, EC 5.3.1.6
  aldehydo-D-ribose 5-phosphate = D-ribulose 5-phosphate [RHEA:14657]
  Function: Catalyzes the reversible conversion of ribose-5-phosphate to ribulose 5-phosphate.
  Evidence for the pathway: by sequence model

Sub-pathway: D-glyceraldehyde 3-phosphate and beta-D-fructose 6-phosphate from D-ribose 5-phosphate and D-xylulose 5-phosphate (non-oxidative stage)
Step 2 of 3: Transaldolase, gene tal (VF_A0685), UniProt Q5DZP1, EC 2.2.1.2
  D-sedoheptulose 7-phosphate + D-glyceraldehyde 3-phosphate = D-erythrose 4-phosphate + beta-D-fructose 6-phosphate [RHEA:17053]
  Location: Cytoplasm
  Evidence for the pathway: by sequence model

Pathway: pentose phosphate pathway (carbohydrate degradation) in Aliivibrio fischeri (strain ATCC 700601 / ES114) (Vibrio fischeri).
